# ITPR2, inositol 1,4,5-trisphosphate receptor, type 2 (Homo sapiens)

Lipid-related gene in the LIPID MAPS Proteome Database (LMP001513). Gene ID 3709. UniProt Q14571.

Synonyms: CFAP48; IP3R2
Alternate names: inositol 1,4,5-trisphosphate receptor type 2; IP3R 2; insP3R2; IP3 receptor; type 2 InsP3 receptor; cilia and flagella associated protein 48; inositol 1,4,5-triphosphate receptor, type 2; type 2 inositol 1,4,5-trisphosphate receptor
Map Location: 12p11
Function: Receptor for inositol 1,4,5-trisphosphate, a second messenger that mediates the release of intracellular calcium. This release is regulated by cAMP both dependently and independently of PKA (By similarity).
Ptm: Phosphorylation by cAMP-dependent PKA on Ser-937 increases calcium release.
Similarity: Belongs to the InsP3 receptor family.
Similarity: Contains 5 MIR domains. {ECO
Subcellular Location: Endoplasmic reticulum membrane; Multi-pass membrane protein.
Subunit: Homotetramer (By similarity). Interacts with CABP1.
Tissue Specificity: Isoform Short is found in skeletal muscle and heart.
KEGG pathways: cGMP-PKG signaling pathway; Inflammatory mediator regulation of TRP channels; Oxytocin signaling pathway; Platelet activation
GO function: calcium ion transmembrane transporter activity (TAS); inositol 1,4,5-trisphosphate-sensitive calcium-release channel activity (TAS); phosphatidylinositol binding (IEA)
GO process: activation of phospholipase C activity (TAS); blood coagulation (TAS); cellular response to cAMP (IEA); cellular response to ethanol (IEA); energy reserve metabolic process (TAS); epidermal growth factor receptor signaling pathway (TAS); Fc-epsilon receptor signaling pathway (TAS); Fc-gamma receptor signaling pathway involved in phagocytosis (TAS); fibroblast growth factor receptor signaling pathway (TAS); innate immune response (TAS); inositol phosphate-mediated signaling (TAS); neurotrophin TRK receptor signaling pathway (TAS); platelet activation (TAS); regulation of insulin secretion (TAS); response to hypoxia (IDA); signal transduction (TAS); small molecule metabolic process (TAS); transport (TAS)
GO component: cell cortex (IEA); endoplasmic reticulum membrane (TAS); integral component of membrane (IEA); membrane (IDA); plasma membrane (IDA); platelet dense tubular network membrane (TAS); receptor complex (IDA); sarcoplasmic reticulum membrane (IMP)
Domains: Armadillo-type fold; Inositol 1,4,5-trisphosphate-binding protein receptor; Inositol 1,4,5-trisphosphate/ryanodine receptor; Ion transport domain; MIR_motif; RIH (RyR and IP3R Homology) domain; RyR/IP3R Homology associated domain; Ryanodine receptor-related